paf (ZFIN:ZDB-GENE-070117-2250)
GO-CAM causal activity model. Organism: Danio rerio.

Annotated activities:
- ZDB-GENE-070117-2250 acts causally upstream of or within central nervous system maturation [mutant phenotype: PMID 9007242]
- ZDB-GENE-070117-2250 acts causally upstream of or within ventricular system development [mutant phenotype: PMID 9007242]